MNXR175790: RXN-10653.c

Reaction: Synechoxanthin (MNXM21955) = 18'-hydroxy-chi,chi-caroten-18-oic acid (MNXM9722) + H2O (WATER)
Not balanced or not checked.

The same reaction in each source database:
- ModelSEED rxn21007 (RXN-10653.c): H2O + 18'-hydroxy-chi,chi-caroten-18-oate = 5 H+ + chi,chi-caroten-18,18'-dioate
